OptFlux repository model iOG654: beta-Alanine metabolism
Organism: Natronomonas pharaonis
6 reactions.
The model file names no subsystems; reactions are grouped by the subsystem or pathway that their identifiers have in BiGG, VMH, KEGG or MetaCyc, so a group may be only a fragment of its pathway.

- 3-Hydroxypropionyl-CoA <=> Propenoyl-CoA + H2O in the intracellular. 3-Hydroxypropionyl-CoA hydro-lyase, no gene assigned.
- Propanoyl-CoA + FAD <=> FADH2 + Propenoyl-CoA in the intracellular. Propanoyl-CoA:(acceptor) 2,3-oxidoreductase, no gene assigned.
- L-Aspartate + H+ => beta-Alanine + CO2 in the intracellular. L-Aspartate 1-carboxy-lyase, no gene assigned.
- beta-Alanine + 2-Oxoglutarate => 3-Oxopropanoate + L-Glutamate in the intracellular. 3-Aminopropanoate:2-oxoglutarate aminotransferase, no gene assigned.
- 3-Oxopropanoate + CoA + NAD+ + H+ => Acetyl-CoA + CO2 + NADH + H+ in the intracellular. 3-Oxopropanoate:NAD+ oxidoreductase (decarboxylating,, no gene assigned.
- ATP + (R)-Pantoate + beta-Alanine => AMP + Pyrophosphate + Pantothenate + 2 H+ in the intracellular. (R)-Pantoate:beta-alanine ligase (AMP-forming), no gene assigned.